Curated chemical-gene interactions, Comparative Toxicogenomics Database
Organism: Homo sapiens

The compound results in increased activity of protein:
- AHR (PMID 29191726)

Interactions in context:
- [4-cymene co-treated with beta-pinene co-treated with gamma-terpinene co-treated with the compound] results in increased activity of AHR protein (PMID 29191726)

Compound: cuminol (MeSH C585751)
